Organism: Homo sapiens
Assembly: Heterotetramer

Components:
- IGHA1 (Immunoglobulin heavy constant alpha 1, UniProt P01876), 2 copies
- IGLC3 (Immunoglobulin lambda constant 3, UniProt P0DOY3), 2 copies

Reactome: R-HSA-1479277
Evidence: biological system reconstruction evidence based on inference from background scientific knowledge used in manual assertion (ECO:0005547)
References: PMID 20176268

Complex: IgA1 - Ig lambda 3 immunoglobulin complex, constant regions
Complex Portal accession: CPX-6959
Also called: IgA antibody complex

Membrane-bound or secreted glycoprotein produced by B lymphocytes. In the recognition phase of humoral immunity, the membrane-bound immunoglobulins serve as receptors which, upon binding of a specific antigen, trigger the clonal expansion and differentiation of B lymphocytes into immunoglobulin-secreting plasma cells. Secreted immunoglobulins (also known as antibodies) mediate the effector phase of humoral immunity, which results in the elimination of bound antigens. IgA is the major immunoglobulin class in body secretions such as saliva and breast milk and protects mucosal surfaces from toxins, virus and bacteria by direct neutralization or by prevention of binding to the mucosal surface. Predominantly a monomer in serum, secretory IgA, is a dimer (sometimes trimer and tetramer) associated with a J-chain (P01591) and another polypeptide chain, the secretory component polymeric Ig receptor, PIGR (P01833-PRO_0000014901).

Properties: Immunoglobulins consist of two heavy (H) and two light (L) chain subunits. All subunits both contain extracellular constant and variable domains; the variable domains are omitted from this entry as they are unique to each B cell. The antigen binding site is formed by three regions of sequence variability (the complementarity determining regions, or CDRs) of one heavy chain pairing with the three CDRs of its associated light chain. The variable domains are assembled by a process called V-(D)-J rearrangement and can then be subjected to somatic hypermutations which, after exposure to antigen and selection, allow affinity maturation for a particular antigen. Thus, each immunoglobulin has two antigen binding sites with remarkable affinity for a specific antigen. The CH3 domains of IgA have short tailpieces to which the J-chain binds via disulfide bonds whilst the secretory component is disulfide bonded to one of the CH2 domains of the dimer.

Gene Ontology: adaptive immune response (GO:0002250); antigen binding (GO:0003823); immunoglobulin receptor binding (GO:0034987); B cell receptor signaling pathway (GO:0050853); extracellular space (GO:0005615); IgA immunoglobulin complex (GO:0071745)